Caption: L-Lysine metabolic pathways in central (L-pipecolic pathway in the brain) and peripheral tissues (L-saccharopine pathway in the liver).
Paper: Intracerebroventricular Injection of L-Pipecolic Acid Exerts Hypnotic Effects Without Activating NMDA Receptors in Neonatal Chicks under Social Isolation-induced Stress. Asako Shigemura, et al. J Poult Sci. 2020 Jan 25;57(1):84-87. PMC7063071, Fig. 1
Pathway figure: L-Lysine metabolic pathways in central (L-pipecolic pathway in the brain) and peripheral tissues (L-saccharopine pathway in the liver)
